Reaction: H2O + D-Glucose 1-phosphate <-> Phosphate + D-Glucose (SABIO-RK)

Lupinus luteus: acid phosphatase (EC 3.1.3.2). Source: Purification and characterization of acid phosphatase from yellow lupin (Lupinus luteus) seeds (PMID 9300805).
  H2O + D-Glucose 1-phosphate => D-Glucose + Phosphate; tissue seed; rate law Michaelis-Menten; recombinant; pH 5.4, 30 °C; Vmax/Km(D-Glucose 1-phosphate) 1.183 katal M^-1 g^-1, Vmax 0.02898 ± 0.005867 katal g^-1, Km(D-Glucose 1-phosphate) 0.0244 ± 0.00893 M